Reaction: PMF (MNXM01) [side 1] + Antimonite (MNXM1094109) [side 2] = PMF (MNXM01) [side 2] + Antimonite (MNXM1094109) [side 1]
Mass and charge balanced. Transport between compartments.
Compounds:
- PMF (MNXM01; mnx:PMF), H, charge 1, SMILES [H+]
- Antimonite (MNXM1094109; biggM:sbo3)

The same reaction in each source database:
- BiGG: H+ [cytosol] + Antimonite [periplasm] = H+ [periplasm] + Antimonite [cytosol]

Names: Antimonite transporter via proton antiport periplasm

Source identifiers: BiGG SBO3t2pp
MetaNetX MNXR162629
